mini-ykkC regulon
Edwardsiella tarda EIB202, RegPrecise 3

Biological process: Multidrug resistance
Regulator family: RF01068
Regulog: mini-ykkC - Enterobacteriales
Regulator type: RNA regulatory element
Size: 1 genes in 1 operons
Method: comparative genomics reconstruction; positions are relative to the first gene's start codon

Regulated operons:
Operon ykkC
  Element: GTGCGGGACGACCCG... at -79 (score 33.2)
  ykkC (ETAE_0334): Quaternary ammonium compound-resistance protein sugE
